CBR1, carbonyl reductase 1 (Macaca mulatta)
===========================================

Lipid-related gene in the LIPID MAPS Proteome Database (LMP013902). Gene ID 699655.

Alternate names: carbonyl reductase 1;
Map Location: chromosome:3